nicotinate-nucleotide--dimethylbenzimidazole phosphoribosyltransferase
Rhea reaction RHEA:11196

Enzyme classification: EC 2.4.2.21, nicotinate-nucleotide--dimethylbenzimidazole phosphoribosyltransferase
Equation: 5,6-dimethylbenzimidazole + nicotinate beta-D-ribonucleotide = alpha-ribazole 5'-phosphate + nicotinate + H(+)
Left side:
- 5,6-dimethylbenzimidazole: CHEBI:15890; formula C9H10N2, charge 0; SMILES Cc1cc2nc[nH]c2cc1C
- nicotinate beta-D-ribonucleotide [nicotinate D-ribonucleotide(2−)]: CHEBI:57502; formula C11H12NO9P, charge -2; SMILES O=C([O-])c1ccc[n+]([C@@H]2O[C@H](COP(=O)([O-])[O-])[C@@H](O)[C@H]2O)c1
Right side:
- alpha-ribazole 5'-phosphate [α-ribazole 5'-phosphate(2−)]: CHEBI:57918; formula C14H17N2O7P, charge -2; SMILES Cc1cc2ncn([C@H]3O[C@H](COP(=O)([O-])[O-])[C@@H](O)[C@H]3O)c2cc1C
- nicotinate: CHEBI:32544; formula C6H4NO2, charge -1; SMILES O=C([O-])c1cccnc1
- H(+) [hydron]: CHEBI:15378; formula H, charge 1; SMILES [H+]
Reaction SMILES (left to right): CC1=C/C2=C(\C=C/1C)NC=N2.O=C([O-])C1=CC=C[N+]([C@@H]2O[C@H](COP(=O)([O-])[O-])[C@@H](O)[C@H]2O)=C1>>CC1=CC2=C(C=C1C)N([C@H]1O[C@H](COP(=O)([O-])[O-])[C@@H](O)[C@H]1O)C=N2.O=C([O-])C1=CC=CN=C1.[H+]
Status: approved, chemically balanced.
Gene Ontology function: GO:0008939 nicotinate-nucleotide-dimethylbenzimidazole phosphoribosyltransferase activity
Cross-references: EcoCyc DMBPPRIBOSYLTRANS-RXN; MetaCyc DMBPPRIBOSYLTRANS-RXN; M-CSA M0079; KEGG R04148

Enzymes curated in Swiss-Prot (205 proteins, 205 organisms):
- Salmonella typhimurium (strain LT2 / SGSC1412 / ATCC 700720): cobT, Nicotinate-nucleotide--dimethylbenzimidazole phosphoribosyltransferase (Q05603; experimental; PMID:8206834)
- Acetivibrio thermocellus (strain ATCC 27405 / DSM 1237 / JCM 9322 / NBRC 103400 / NCIMB 10682 / NRRL B-4536 / VPI 7372) (Clostridium thermocellum): cobT, Nicotinate-nucleotide--dimethylbenzimidazole phosphoribosyltransferase (A3DF00; by sequence model)
- Agrobacterium fabrum (strain C58 / ATCC 33970) (Agrobacterium tumefaciens (strain C58)): cobT, Nicotinate-nucleotide--dimethylbenzimidazole phosphoribosyltransferase (Q8UE71; by sequence model)
- Alkaliphilus metalliredigens (strain QYMF): cobT, Nicotinate-nucleotide--dimethylbenzimidazole phosphoribosyltransferase (A6TKH4; by sequence model)
- Aromatoleum aromaticum (strain DSM 19018 / LMG 30748 / EbN1) (Azoarcus sp. (strain EbN1)): cobT, Nicotinate-nucleotide--dimethylbenzimidazole phosphoribosyltransferase (Q5P2R4; by sequence model)
- Azoarcus olearius: cobT, Nicotinate-nucleotide--dimethylbenzimidazole phosphoribosyltransferase (A1KBH0; by sequence model)
- Azotobacter vinelandii (strain DJ / ATCC BAA-1303): cobT, Nicotinate-nucleotide--dimethylbenzimidazole phosphoribosyltransferase (C1DPN9; by sequence model)
- Bacteroides fragilis (strain ATCC 25285 / DSM 2151 / CCUG 4856 / JCM 11019 / LMG 10263 / NCTC 9343 / Onslow / VPI 2553 / EN-2): cobT, Nicotinate-nucleotide--dimethylbenzimidazole phosphoribosyltransferase (Q5LCE6; by sequence model)
- Bacteroides fragilis (strain YCH46): cobT, Nicotinate-nucleotide--dimethylbenzimidazole phosphoribosyltransferase (Q64TE4; by sequence model)
- Bradyrhizobium diazoefficiens (strain JCM 10833 / BCRC 13528 / IAM 13628 / NBRC 14792 / USDA 110): cobT, Nicotinate-nucleotide--dimethylbenzimidazole phosphoribosyltransferase (Q89Q54; by sequence model)
- Bradyrhizobium sp. (strain BTAi1 / ATCC BAA-1182): cobT, Nicotinate-nucleotide--dimethylbenzimidazole phosphoribosyltransferase (A5EGF4; by sequence model)
- Bradyrhizobium sp. (strain ORS 278): cobT, Nicotinate-nucleotide--dimethylbenzimidazole phosphoribosyltransferase (A4YXK4; by sequence model)
- Brucella abortus (strain 2308): cobT, Nicotinate-nucleotide--dimethylbenzimidazole phosphoribosyltransferase (Q2YNK7; by sequence model)
- Brucella abortus (strain S19): cobT, Nicotinate-nucleotide--dimethylbenzimidazole phosphoribosyltransferase (B2S5A1; by sequence model)
- Brucella abortus biovar 1 (strain 9-941): cobT, Nicotinate-nucleotide--dimethylbenzimidazole phosphoribosyltransferase (Q57DN9; by sequence model)
- Brucella anthropi (strain ATCC 49188 / DSM 6882 / CCUG 24695 / JCM 21032 / LMG 3331 / NBRC 15819 / NCTC 12168 / Alc 37) (Ochrobactrum anthropi): cobT, Nicotinate-nucleotide--dimethylbenzimidazole phosphoribosyltransferase (A6X1H0; by sequence model)
- Brucella canis (strain ATCC 23365 / NCTC 10854 / RM-666): cobT, Nicotinate-nucleotide--dimethylbenzimidazole phosphoribosyltransferase (A9MAP0; by sequence model)
- Brucella melitensis biotype 1 (strain ATCC 23456 / CCUG 17765 / NCTC 10094 / 16M): cobT, Nicotinate-nucleotide--dimethylbenzimidazole phosphoribosyltransferase (Q8YGQ9; by sequence model)
- Brucella melitensis biotype 2 (strain ATCC 23457): cobT, Nicotinate-nucleotide--dimethylbenzimidazole phosphoribosyltransferase (C0RIK0; by sequence model)
- Brucella suis (strain ATCC 23445 / NCTC 10510): cobT, Nicotinate-nucleotide--dimethylbenzimidazole phosphoribosyltransferase (B0CLJ2; by sequence model)
- Brucella suis biovar 1 (strain 1330): cobT, Nicotinate-nucleotide--dimethylbenzimidazole phosphoribosyltransferase (Q8G155; by sequence model)
- Cereibacter sphaeroides (strain ATCC 17023 / DSM 158 / JCM 6121 / CCUG 31486 / LMG 2827 / NBRC 12203 / NCIMB 8253 / ATH 2.4.1.) (Rhodobacter sphaeroides): cobT, Nicotinate-nucleotide--dimethylbenzimidazole phosphoribosyltransferase (Q3J3P6; by sequence model)
- Cereibacter sphaeroides (strain ATCC 17025 / ATH 2.4.3) (Rhodobacter sphaeroides): cobT, Nicotinate-nucleotide--dimethylbenzimidazole phosphoribosyltransferase (A4WRE3; by sequence model)
- Cereibacter sphaeroides (strain ATCC 17029 / ATH 2.4.9) (Rhodobacter sphaeroides): cobT, Nicotinate-nucleotide--dimethylbenzimidazole phosphoribosyltransferase (A3PIN5; by sequence model)
- Cereibacter sphaeroides (strain KD131 / KCTC 12085) (Rhodobacter sphaeroides): cobT, Nicotinate-nucleotide--dimethylbenzimidazole phosphoribosyltransferase (B9KQ95; by sequence model)
- Chlorobaculum parvum (strain DSM 263 / NCIMB 8327) (Chlorobium vibrioforme subsp. thiosulfatophilum): cobT, Nicotinate-nucleotide--dimethylbenzimidazole phosphoribosyltransferase (B3QNS6; by sequence model)
- Chlorobaculum tepidum (strain ATCC 49652 / DSM 12025 / NBRC 103806 / TLS) (Chlorobium tepidum): cobT, Nicotinate-nucleotide--dimethylbenzimidazole phosphoribosyltransferase (Q8KDU8; by sequence model)
- Chlorobium chlorochromatii (strain CaD3): cobT, Nicotinate-nucleotide--dimethylbenzimidazole phosphoribosyltransferase (Q3ARQ5; by sequence model)
- Chlorobium phaeobacteroides (strain DSM 266 / SMG 266 / 2430): cobT, Nicotinate-nucleotide--dimethylbenzimidazole phosphoribosyltransferase (A1BF69; by sequence model)
- Chlorobium phaeovibrioides (strain DSM 265 / 1930) (Prosthecochloris vibrioformis (strain DSM 265)): cobT, Nicotinate-nucleotide--dimethylbenzimidazole phosphoribosyltransferase (A4SEC8; by sequence model)
- Chloroflexus aggregans (strain MD-66 / DSM 9485): cobT, Nicotinate-nucleotide--dimethylbenzimidazole phosphoribosyltransferase (B8G806; by sequence model)
- Chloroflexus aurantiacus (strain ATCC 29364 / DSM 637 / Y-400-fl): cobT, Nicotinate-nucleotide--dimethylbenzimidazole phosphoribosyltransferase (B9LKQ0; by sequence model)
- Chloroflexus aurantiacus (strain ATCC 29366 / DSM 635 / J-10-fl): cobT, Nicotinate-nucleotide--dimethylbenzimidazole phosphoribosyltransferase (A9WIQ7; by sequence model)
- Chromobacterium violaceum (strain ATCC 12472 / DSM 30191 / JCM 1249 / CCUG 213 / NBRC 12614 / NCIMB 9131 / NCTC 9757 / MK): cobT, Nicotinate-nucleotide--dimethylbenzimidazole phosphoribosyltransferase (Q7P0S3; by sequence model)
- Citrifermentans bemidjiense (strain ATCC BAA-1014 / DSM 16622 / JCM 12645 / Bem) (Geobacter bemidjiensis): cobT, Nicotinate-nucleotide--dimethylbenzimidazole phosphoribosyltransferase (B5EEL9; by sequence model)
- Clostridioides difficile (strain 630) (Peptoclostridium difficile): cobT, Nicotinate-nucleotide--dimethylbenzimidazole phosphoribosyltransferase (Q180T6; by sequence model)
- Clostridium acetobutylicum (strain ATCC 824 / DSM 792 / JCM 1419 / IAM 19013 / LMG 5710 / NBRC 13948 / NRRL B-527 / VKM B-1787 / 2291 / W): cobT, Nicotinate-nucleotide--dimethylbenzimidazole phosphoribosyltransferase (Q97JB4; by sequence model)
- Clostridium perfringens (strain 13 / Type A): cobT, Nicotinate-nucleotide--dimethylbenzimidazole phosphoribosyltransferase (Q8XLK7; by sequence model)
- Clostridium perfringens (strain ATCC 13124 / DSM 756 / JCM 1290 / NCIMB 6125 / NCTC 8237 / Type A): cobT, Nicotinate-nucleotide--dimethylbenzimidazole phosphoribosyltransferase (Q0TRK5; by sequence model)
- Clostridium tetani (strain Massachusetts / E88): cobT, Nicotinate-nucleotide--dimethylbenzimidazole phosphoribosyltransferase (Q891S7; by sequence model)
- Corynebacterium efficiens (strain DSM 44549 / YS-314 / AJ 12310 / JCM 11189 / NBRC 100395): cobT, Nicotinate-nucleotide--dimethylbenzimidazole phosphoribosyltransferase (Q8FNQ2; by sequence model)
- Corynebacterium glutamicum (strain ATCC 13032 / DSM 20300 / JCM 1318 / BCRC 11384 / CCUG 27702 / LMG 3730 / NBRC 12168 / NCIMB 10025 / NRRL B-2784 / 534): cobT, Nicotinate-nucleotide--dimethylbenzimidazole phosphoribosyltransferase (Q8NNJ8; by sequence model)
- Corynebacterium glutamicum (strain R): cobT, Nicotinate-nucleotide--dimethylbenzimidazole phosphoribosyltransferase (A4QFR5; by sequence model)
- Cupriavidus necator (strain ATCC 17699 / DSM 428 / KCTC 22496 / NCIMB 10442 / H16 / Stanier 337) (Ralstonia eutropha): cobT, Nicotinate-nucleotide--dimethylbenzimidazole phosphoribosyltransferase (Q0K7H7; by sequence model)
- Cupriavidus taiwanensis (strain DSM 17343 / BCRC 17206 / CCUG 44338 / CIP 107171 / LMG 19424 / R1) (Ralstonia taiwanensis (strain LMG 19424)): cobT, Nicotinate-nucleotide--dimethylbenzimidazole phosphoribosyltransferase (B3R647; by sequence model)
- Dechloromonas aromatica (strain RCB): cobT, Nicotinate-nucleotide--dimethylbenzimidazole phosphoribosyltransferase (Q47JS4; by sequence model)
- Dehalococcoides mccartyi (strain ATCC BAA-2100 / JCM 16839 / KCTC 5957 / BAV1): cobT, Nicotinate-nucleotide--dimethylbenzimidazole phosphoribosyltransferase (A5FRG9; by sequence model)
- Dehalococcoides mccartyi (strain CBDB1): cobT, Nicotinate-nucleotide--dimethylbenzimidazole phosphoribosyltransferase (Q3ZX54; by sequence model)
- Deinococcus radiodurans (strain ATCC 13939 / DSM 20539 / JCM 16871 / CCUG 27074 / LMG 4051 / NBRC 15346 / NCIMB 9279 / VKM B-1422 / R1): cobT, Nicotinate-nucleotide--dimethylbenzimidazole phosphoribosyltransferase (Q9RYR8)
- Desulforamulus reducens (strain ATCC BAA-1160 / DSM 100696 / MI-1) (Desulfotomaculum reducens): cobT, Nicotinate-nucleotide--dimethylbenzimidazole phosphoribosyltransferase (A4J829; by sequence model)
- Desulforudis audaxviator (strain MP104C): cobT, Nicotinate-nucleotide--dimethylbenzimidazole phosphoribosyltransferase (B1I4H2; by sequence model)
- Desulfotalea psychrophila (strain LSv54 / DSM 12343): cobT, Nicotinate-nucleotide--dimethylbenzimidazole phosphoribosyltransferase (Q6ALU4; by sequence model)
- Ectopseudomonas mendocina (strain ymp) (Pseudomonas mendocina): cobT, Nicotinate-nucleotide--dimethylbenzimidazole phosphoribosyltransferase (A4XT55; by sequence model)
- Escherichia coli (strain 55989 / EAEC): cobT, Nicotinate-nucleotide--dimethylbenzimidazole phosphoribosyltransferase (B7L916; by sequence model)
- Escherichia coli (strain ATCC 8739 / DSM 1576 / NBRC 3972 / NCIMB 8545 / WDCM 00012 / Crooks): cobT, Nicotinate-nucleotide--dimethylbenzimidazole phosphoribosyltransferase (B1IZQ9; by sequence model)
- Escherichia coli (strain K12 / DH10B): cobT, Nicotinate-nucleotide--dimethylbenzimidazole phosphoribosyltransferase (B1X6S9; by sequence model)
- Escherichia coli (strain K12 / MC4100 / BW2952): cobT, Nicotinate-nucleotide--dimethylbenzimidazole phosphoribosyltransferase (C4ZQQ4; by sequence model)
- Escherichia coli (strain K12): cobT, Nicotinate-nucleotide--dimethylbenzimidazole phosphoribosyltransferase (P36562)
- Escherichia coli (strain SE11): cobT, Nicotinate-nucleotide--dimethylbenzimidazole phosphoribosyltransferase (B6I828; by sequence model)
- Escherichia coli (strain SMS-3-5 / SECEC): cobT, Nicotinate-nucleotide--dimethylbenzimidazole phosphoribosyltransferase (B1LPV7; by sequence model)
- Escherichia coli (strain UTI89 / UPEC): cobT, Nicotinate-nucleotide--dimethylbenzimidazole phosphoribosyltransferase (Q1RAB7; by sequence model)
- Escherichia coli O127:H6 (strain E2348/69 / EPEC): cobT, Nicotinate-nucleotide--dimethylbenzimidazole phosphoribosyltransferase (B7UT20; by sequence model)
- Escherichia coli O139:H28 (strain E24377A / ETEC): cobT, Nicotinate-nucleotide--dimethylbenzimidazole phosphoribosyltransferase (A7ZNF5; by sequence model)
- Escherichia coli O157:H7: cobT, Nicotinate-nucleotide--dimethylbenzimidazole phosphoribosyltransferase (Q8X8V0; by sequence model)
- Escherichia coli O157:H7 (strain EC4115 / EHEC): cobT, Nicotinate-nucleotide--dimethylbenzimidazole phosphoribosyltransferase (B5YSS0; by sequence model)
- Escherichia coli O17:K52:H18 (strain UMN026 / ExPEC): cobT, Nicotinate-nucleotide--dimethylbenzimidazole phosphoribosyltransferase (B7NC25; by sequence model)
- Escherichia coli O1:K1 / APEC: cobT, Nicotinate-nucleotide--dimethylbenzimidazole phosphoribosyltransferase (A1ACI8; by sequence model)
- Escherichia coli O45:K1 (strain S88 / ExPEC): cobT, Nicotinate-nucleotide--dimethylbenzimidazole phosphoribosyltransferase (B7MDB7; by sequence model)
- Escherichia coli O6:H1 (strain CFT073 / ATCC 700928 / UPEC): cobT, Nicotinate-nucleotide--dimethylbenzimidazole phosphoribosyltransferase (Q8FGA5; by sequence model)
- Escherichia coli O6:K15:H31 (strain 536 / UPEC): cobT, Nicotinate-nucleotide--dimethylbenzimidazole phosphoribosyltransferase (Q0TGE1; by sequence model)
- Escherichia coli O7:K1 (strain IAI39 / ExPEC): cobT, Nicotinate-nucleotide--dimethylbenzimidazole phosphoribosyltransferase (B7NR83; by sequence model)
- Escherichia coli O8 (strain IAI1): cobT, Nicotinate-nucleotide--dimethylbenzimidazole phosphoribosyltransferase (B7M3C7; by sequence model)
- Escherichia coli O81 (strain ED1a): cobT, Nicotinate-nucleotide--dimethylbenzimidazole phosphoribosyltransferase (B7MWP8; by sequence model)
- Escherichia coli O9:H4 (strain HS): cobT, Nicotinate-nucleotide--dimethylbenzimidazole phosphoribosyltransferase (A8A1K5; by sequence model)
- Fusobacterium nucleatum subsp. nucleatum (strain ATCC 25586 / DSM 15643 / BCRC 10681 / CIP 101130 / JCM 8532 / KCTC 2640 / LMG 13131 / VPI 4355): cobT, Nicotinate-nucleotide--dimethylbenzimidazole phosphoribosyltransferase (Q8RF14; by sequence model)
- Geobacter metallireducens (strain ATCC 53774 / DSM 7210 / GS-15): cobT, Nicotinate-nucleotide--dimethylbenzimidazole phosphoribosyltransferase (Q39YG4; by sequence model)
- Geobacter sp. (strain M21): cobT, Nicotinate-nucleotide--dimethylbenzimidazole phosphoribosyltransferase (C6E7Q4; by sequence model)
- Geobacter sulfurreducens (strain ATCC 51573 / DSM 12127 / PCA): cobT, Nicotinate-nucleotide--dimethylbenzimidazole phosphoribosyltransferase (Q748J3; by sequence model)
- Geotalea daltonii (strain DSM 22248 / JCM 15807 / FRC-32) (Geobacter daltonii): cobT, Nicotinate-nucleotide--dimethylbenzimidazole phosphoribosyltransferase (B9LZU2; by sequence model)
- Geotalea uraniireducens (strain Rf4) (Geobacter uraniireducens): cobT, Nicotinate-nucleotide--dimethylbenzimidazole phosphoribosyltransferase (A5G962; by sequence model)
- Gillisella ampelina (strain ATCC BAA-846 / DSM 112012 / S4) (Agrobacterium vitis): cobT, Nicotinate-nucleotide--dimethylbenzimidazole phosphoribosyltransferase (B9JW09; by sequence model)
- Halalkalibacterium halodurans (strain ATCC BAA-125 / DSM 18197 / FERM 7344 / JCM 9153 / C-125) (Bacillus halodurans): cobT, Nicotinate-nucleotide--dimethylbenzimidazole phosphoribosyltransferase (Q9KG31; by sequence model)
- Herpetosiphon aurantiacus (strain ATCC 23779 / DSM 785 / 114-95): cobT, Nicotinate-nucleotide--dimethylbenzimidazole phosphoribosyltransferase (A9B732; by sequence model)
- Jannaschia sp. (strain CCS1): cobT, Nicotinate-nucleotide--dimethylbenzimidazole phosphoribosyltransferase (Q28M40; by sequence model)
- Janthinobacterium sp. (strain Marseille) (Minibacterium massiliensis): cobT, Nicotinate-nucleotide--dimethylbenzimidazole phosphoribosyltransferase (A6SWY0; by sequence model)
- Leptospira borgpetersenii serovar Hardjo-bovis (strain JB197): cobT, Nicotinate-nucleotide--dimethylbenzimidazole phosphoribosyltransferase (Q04PD9; by sequence model)
- Leptospira borgpetersenii serovar Hardjo-bovis (strain L550): cobT, Nicotinate-nucleotide--dimethylbenzimidazole phosphoribosyltransferase (Q055Y6; by sequence model)
- Leptospira interrogans serogroup Icterohaemorrhagiae serovar Lai (strain 56601): cobT, Nicotinate-nucleotide--dimethylbenzimidazole phosphoribosyltransferase (Q8EYK9; by sequence model)
- Leptospira interrogans serogroup Icterohaemorrhagiae serovar copenhageni (strain Fiocruz L1-130): cobT, Nicotinate-nucleotide--dimethylbenzimidazole phosphoribosyltransferase (Q72M35; by sequence model)
- Mesorhizobium japonicum (strain LMG 29417 / CECT 9101 / MAFF 303099) (Mesorhizobium loti (strain MAFF 303099)): cobT, Nicotinate-nucleotide--dimethylbenzimidazole phosphoribosyltransferase (Q98KN9; by sequence model)
- Methylocella silvestris (strain DSM 15510 / CIP 108128 / LMG 27833 / NCIMB 13906 / BL2): cobT, Nicotinate-nucleotide--dimethylbenzimidazole phosphoribosyltransferase (B8ERB9; by sequence model)
- Methylorubrum extorquens (strain CM4 / NCIMB 13688) (Methylobacterium extorquens): cobT, Nicotinate-nucleotide--dimethylbenzimidazole phosphoribosyltransferase (Q9X7F4)
- Mycobacterium avium (strain 104): cobT, Nicotinate-nucleotide--dimethylbenzimidazole phosphoribosyltransferase (A0QEZ9; by sequence model)
- Mycobacterium bovis (strain ATCC BAA-935 / AF2122/97): cobT, Nicotinate-nucleotide--dimethylbenzimidazole phosphoribosyltransferase (P63842)
- Mycobacterium bovis (strain BCG / Pasteur 1173P2): cobT, Nicotinate-nucleotide--dimethylbenzimidazole phosphoribosyltransferase (A1KKP9; by sequence model)
- Mycobacterium bovis (strain BCG / Tokyo 172 / ATCC 35737 / TMC 1019): cobT, Nicotinate-nucleotide--dimethylbenzimidazole phosphoribosyltransferase (C1AQC2; by sequence model)
- Mycobacterium leprae (strain Br4923): cobT, Nicotinate-nucleotide--dimethylbenzimidazole phosphoribosyltransferase (B8ZQK8; by sequence model)
- Mycobacterium leprae (strain TN): cobT, Nicotinate-nucleotide--dimethylbenzimidazole phosphoribosyltransferase (O32953)
- Mycobacterium marinum (strain ATCC BAA-535 / M): cobT, Nicotinate-nucleotide--dimethylbenzimidazole phosphoribosyltransferase (B2HGX6; by sequence model)
- Mycobacterium tuberculosis (strain ATCC 25177 / H37Ra): cobT, Nicotinate-nucleotide--dimethylbenzimidazole phosphoribosyltransferase (A5U4N5; by sequence model)
- Mycobacterium tuberculosis (strain ATCC 25618 / H37Rv): cobT, Nicotinate-nucleotide--dimethylbenzimidazole phosphoribosyltransferase (P9WP85)
- Mycobacterium tuberculosis (strain CDC 1551 / Oshkosh): cobT, Nicotinate-nucleotide--dimethylbenzimidazole phosphoribosyltransferase (P9WP84)
- Mycobacterium ulcerans (strain Agy99): cobT, Nicotinate-nucleotide--dimethylbenzimidazole phosphoribosyltransferase (A0PTP2; by sequence model)
- Mycolicibacterium paratuberculosis (strain ATCC BAA-968 / K-10) (Mycobacterium paratuberculosis): cobT, Nicotinate-nucleotide--dimethylbenzimidazole phosphoribosyltransferase (Q73YK7; by sequence model)
- Nitratidesulfovibrio vulgaris (strain ATCC 29579 / DSM 644 / CCUG 34227 / NCIMB 8303 / VKM B-1760 / Hildenborough) (Desulfovibrio vulgaris): cobT, Nicotinate-nucleotide--dimethylbenzimidazole phosphoribosyltransferase (Q725Z4; by sequence model)
- Nitratidesulfovibrio vulgaris (strain DP4) (Desulfovibrio vulgaris): cobT, Nicotinate-nucleotide--dimethylbenzimidazole phosphoribosyltransferase (A1V9L9; by sequence model)
- Novosphingobium aromaticivorans (strain ATCC 700278 / DSM 12444 / CCUG 56034 / CIP 105152 / NBRC 16084 / F199): cobT, Nicotinate-nucleotide--dimethylbenzimidazole phosphoribosyltransferase (Q2GBJ7; by sequence model)
- Oleidesulfovibrio alaskensis (strain ATCC BAA-1058 / DSM 17464 / G20) (Desulfovibrio alaskensis): cobT, Nicotinate-nucleotide--dimethylbenzimidazole phosphoribosyltransferase (Q30US7; by sequence model)
- Parabacteroides distasonis (strain ATCC 8503 / DSM 20701 / CIP 104284 / JCM 5825 / NCTC 11152): cobT, Nicotinate-nucleotide--dimethylbenzimidazole phosphoribosyltransferase (A6LIW6; by sequence model)
- Pelodictyon phaeoclathratiforme (strain DSM 5477 / BU-1): cobT, Nicotinate-nucleotide--dimethylbenzimidazole phosphoribosyltransferase (B4SH92; by sequence model)
- Phocaeicola vulgatus (strain ATCC 8482 / DSM 1447 / JCM 5826 / CCUG 4940 / NBRC 14291 / NCTC 11154) (Bacteroides vulgatus): cobT, Nicotinate-nucleotide--dimethylbenzimidazole phosphoribosyltransferase (A6L518; by sequence model)
- Photobacterium profundum (strain SS9): cobT, Nicotinate-nucleotide--dimethylbenzimidazole phosphoribosyltransferase (Q6LSY3; by sequence model)
- Photorhabdus laumondii subsp. laumondii (strain DSM 15139 / CIP 105565 / TT01) (Photorhabdus luminescens subsp. laumondii): cobT, Nicotinate-nucleotide--dimethylbenzimidazole phosphoribosyltransferase (Q7N2U4; by sequence model)
- Porphyromonas gingivalis (strain ATCC 33277 / DSM 20709 / CIP 103683 / JCM 12257 / NCTC 11834 / 2561): cobT, Nicotinate-nucleotide--dimethylbenzimidazole phosphoribosyltransferase (B2RIR0; by sequence model)
- Porphyromonas gingivalis (strain ATCC BAA-308 / W83): cobT, Nicotinate-nucleotide--dimethylbenzimidazole phosphoribosyltransferase (Q7MWC6; by sequence model)
- Prosthecochloris aestuarii (strain DSM 271 / SK 413): cobT, Nicotinate-nucleotide--dimethylbenzimidazole phosphoribosyltransferase (B4S893; by sequence model)
- Pseudoalteromonas translucida (strain TAC 125): cobT, Nicotinate-nucleotide--dimethylbenzimidazole phosphoribosyltransferase (Q3IK32; by sequence model)
- Pseudomonas aeruginosa (strain ATCC 15692 / DSM 22644 / CIP 104116 / JCM 14847 / LMG 12228 / 1C / PRS 101 / PAO1): cobT, Nicotinate-nucleotide--dimethylbenzimidazole phosphoribosyltransferase (Q9I465; by sequence model)
- Pseudomonas aeruginosa (strain LESB58): cobT, Nicotinate-nucleotide--dimethylbenzimidazole phosphoribosyltransferase (B7UWH1; by sequence model)
- Pseudomonas aeruginosa (strain UCBPP-PA14): cobT, Nicotinate-nucleotide--dimethylbenzimidazole phosphoribosyltransferase (Q02JC0; by sequence model)
- Pseudomonas entomophila (strain DSM 28517 / CCUG 61470 / CECT 7985 / L48): cobT, Nicotinate-nucleotide--dimethylbenzimidazole phosphoribosyltransferase (Q1IDJ7; by sequence model)
- Pseudomonas fluorescens (strain ATCC BAA-477 / NRRL B-23932 / Pf-5): cobT, Nicotinate-nucleotide--dimethylbenzimidazole phosphoribosyltransferase (Q4K8C1; by sequence model)
- Pseudomonas fluorescens (strain Pf0-1): cobT, Nicotinate-nucleotide--dimethylbenzimidazole phosphoribosyltransferase (Q3KFR5; by sequence model)
- Pseudomonas fluorescens (strain SBW25): cobT, Nicotinate-nucleotide--dimethylbenzimidazole phosphoribosyltransferase (C3K0Y8; by sequence model)
- Pseudomonas putida (strain ATCC 47054 / DSM 6125 / CFBP 8728 / NCIMB 11950 / KT2440): cobT, Nicotinate-nucleotide--dimethylbenzimidazole phosphoribosyltransferase (Q88M95; by sequence model)
- Pseudomonas putida (strain ATCC 700007 / DSM 6899 / JCM 31910 / BCRC 17059 / LMG 24140 / F1): cobT, Nicotinate-nucleotide--dimethylbenzimidazole phosphoribosyltransferase (A5W7Q4; by sequence model)
- Pseudomonas putida (strain GB-1): cobT, Nicotinate-nucleotide--dimethylbenzimidazole phosphoribosyltransferase (B0KT67; by sequence model)
- Pseudomonas putida (strain W619): cobT, Nicotinate-nucleotide--dimethylbenzimidazole phosphoribosyltransferase (B1J1N8; by sequence model)
- Pseudomonas savastanoi pv. phaseolicola (strain 1448A / Race 6) (Pseudomonas syringae pv. phaseolicola (strain 1448A / Race 6)): cobT, Nicotinate-nucleotide--dimethylbenzimidazole phosphoribosyltransferase (Q48FJ9; by sequence model)
- Pseudomonas syringae pv. syringae (strain B728a): cobT, Nicotinate-nucleotide--dimethylbenzimidazole phosphoribosyltransferase (Q4ZQ66; by sequence model)
- Pseudomonas syringae pv. tomato (strain ATCC BAA-871 / DC3000): cobT, Nicotinate-nucleotide--dimethylbenzimidazole phosphoribosyltransferase (Q885W6; by sequence model)
- Ralstonia nicotianae (strain ATCC BAA-1114 / GMI1000) (Ralstonia solanacearum): cobT, Nicotinate-nucleotide--dimethylbenzimidazole phosphoribosyltransferase (Q8XWS3; by sequence model)
- Rhizobium etli (strain ATCC 51251 / DSM 11541 / JCM 21823 / NBRC 15573 / CFN 42): cobT, Nicotinate-nucleotide--dimethylbenzimidazole phosphoribosyltransferase (Q2K7G6; by sequence model)
- Rhizobium etli (strain CIAT 652): cobT, Nicotinate-nucleotide--dimethylbenzimidazole phosphoribosyltransferase (B3PQS3; by sequence model)
- Rhizobium johnstonii (strain DSM 114642 / LMG 32736 / 3841) (Rhizobium leguminosarum bv. viciae): cobT, Nicotinate-nucleotide--dimethylbenzimidazole phosphoribosyltransferase (Q1MFK4; by sequence model)
- Rhizobium leguminosarum bv. trifolii (strain WSM2304): cobT, Nicotinate-nucleotide--dimethylbenzimidazole phosphoribosyltransferase (B5ZSC4; by sequence model)
- Rhizobium meliloti (strain 1021) (Ensifer meliloti) (Sinorhizobium meliloti): cobT, Nicotinate-nucleotide--dimethylbenzimidazole phosphoribosyltransferase (Q92P98; by sequence model)
- Rhizobium rhizogenes (strain K84 / ATCC BAA-868) (Agrobacterium radiobacter): cobT, Nicotinate-nucleotide--dimethylbenzimidazole phosphoribosyltransferase (B9JG15; by sequence model)
- Rhodobacter capsulatus (Rhodopseudomonas capsulata): cobT, Nicotinate-nucleotide--dimethylbenzimidazole phosphoribosyltransferase (P0CY58)
- Rhodobacter capsulatus (strain ATCC BAA-309 / NBRC 16581 / SB1003): cobT, Nicotinate-nucleotide--dimethylbenzimidazole phosphoribosyltransferase (D5AV20)
- Roseiflexus castenholzii (strain DSM 13941 / HLO8): cobT, Nicotinate-nucleotide--dimethylbenzimidazole phosphoribosyltransferase (A7NH25; by sequence model)
- Roseiflexus sp. (strain RS-1): cobT, Nicotinate-nucleotide--dimethylbenzimidazole phosphoribosyltransferase (A5UQS8; by sequence model)
- Roseobacter denitrificans (strain ATCC 33942 / OCh 114) (Erythrobacter sp. (strain OCh 114)) (Roseobacter denitrificans): cobT, Nicotinate-nucleotide--dimethylbenzimidazole phosphoribosyltransferase (Q169A0; by sequence model)
- Ruegeria pomeroyi (strain ATCC 700808 / DSM 15171 / DSS-3) (Silicibacter pomeroyi): cobT, Nicotinate-nucleotide--dimethylbenzimidazole phosphoribosyltransferase (Q5LTJ1; by sequence model)
- Ruegeria sp. (strain TM1040) (Silicibacter sp.): cobT, Nicotinate-nucleotide--dimethylbenzimidazole phosphoribosyltransferase (Q1GJ55; by sequence model)
- Ruminiclostridium cellulolyticum (strain ATCC 35319 / DSM 5812 / JCM 6584 / H10) (Clostridium cellulolyticum): cobT, Nicotinate-nucleotide--dimethylbenzimidazole phosphoribosyltransferase (B8I7A3; by sequence model)
- Salinispora tropica (strain ATCC BAA-916 / DSM 44818 / JCM 13857 / NBRC 105044 / CNB-440): cobT, Nicotinate-nucleotide--dimethylbenzimidazole phosphoribosyltransferase (A4XAM8; by sequence model)
- Salmonella agona (strain SL483): cobT, Nicotinate-nucleotide--dimethylbenzimidazole phosphoribosyltransferase (B5EWY2; by sequence model)
- Salmonella arizonae (strain ATCC BAA-731 / CDC346-86 / RSK2980): cobT, Nicotinate-nucleotide--dimethylbenzimidazole phosphoribosyltransferase (A9MLS8; by sequence model)
- Salmonella dublin (strain CT_02021853): cobT, Nicotinate-nucleotide--dimethylbenzimidazole phosphoribosyltransferase (B5FLY4; by sequence model)
- Salmonella enteritidis PT4 (strain P125109): cobT, Nicotinate-nucleotide--dimethylbenzimidazole phosphoribosyltransferase (B5QYX3; by sequence model)
- Salmonella gallinarum (strain 287/91 / NCTC 13346): cobT, Nicotinate-nucleotide--dimethylbenzimidazole phosphoribosyltransferase (B5RBK6; by sequence model)
- Salmonella heidelberg (strain SL476): cobT, Nicotinate-nucleotide--dimethylbenzimidazole phosphoribosyltransferase (B4T8W8; by sequence model)
- Salmonella newport (strain SL254): cobT, Nicotinate-nucleotide--dimethylbenzimidazole phosphoribosyltransferase (B4SWC5; by sequence model)
- Salmonella paratyphi A (strain AKU_12601): cobT, Nicotinate-nucleotide--dimethylbenzimidazole phosphoribosyltransferase (B5BG60; by sequence model)
- Salmonella paratyphi A (strain ATCC 9150 / SARB42): cobT, Nicotinate-nucleotide--dimethylbenzimidazole phosphoribosyltransferase (Q5PDU9; by sequence model)
- Salmonella paratyphi B (strain ATCC BAA-1250 / SPB7): cobT, Nicotinate-nucleotide--dimethylbenzimidazole phosphoribosyltransferase (A9MTA4; by sequence model)
- Salmonella paratyphi C (strain RKS4594): cobT, Nicotinate-nucleotide--dimethylbenzimidazole phosphoribosyltransferase (C0Q1R0; by sequence model)
- Salmonella schwarzengrund (strain CVM19633): cobT, Nicotinate-nucleotide--dimethylbenzimidazole phosphoribosyltransferase (B4TZP5; by sequence model)
- Salmonella typhi: cobT, Nicotinate-nucleotide--dimethylbenzimidazole phosphoribosyltransferase (Q8Z5N9; by sequence model)
- Shewanella amazonensis (strain ATCC BAA-1098 / SB2B): cobT, Nicotinate-nucleotide--dimethylbenzimidazole phosphoribosyltransferase (A1S3L3; by sequence model)
- Shewanella baltica (strain OS155 / ATCC BAA-1091): cobT, Nicotinate-nucleotide--dimethylbenzimidazole phosphoribosyltransferase (A3D7X8; by sequence model)
- Shewanella baltica (strain OS185): cobT, Nicotinate-nucleotide--dimethylbenzimidazole phosphoribosyltransferase (A6WJZ1; by sequence model)
- Shewanella baltica (strain OS195): cobT, Nicotinate-nucleotide--dimethylbenzimidazole phosphoribosyltransferase (A9L3D8; by sequence model)
- Shewanella baltica (strain OS223): cobT, Nicotinate-nucleotide--dimethylbenzimidazole phosphoribosyltransferase (B8E4M8; by sequence model)
- Shewanella frigidimarina (strain NCIMB 400): cobT, Nicotinate-nucleotide--dimethylbenzimidazole phosphoribosyltransferase (Q086T6; by sequence model)
- Shewanella halifaxensis (strain HAW-EB4): cobT, Nicotinate-nucleotide--dimethylbenzimidazole phosphoribosyltransferase (B0TT63; by sequence model)
- Shewanella loihica (strain ATCC BAA-1088 / PV-4): cobT, Nicotinate-nucleotide--dimethylbenzimidazole phosphoribosyltransferase (A3QAT8; by sequence model)
- Shewanella oneidensis (strain ATCC 700550 / JCM 31522 / CIP 106686 / LMG 19005 / NCIMB 14063 / MR-1): cobT, Nicotinate-nucleotide--dimethylbenzimidazole phosphoribosyltransferase (Q8EI18; by sequence model)
- Shewanella piezotolerans (strain WP3 / JCM 13877): cobT, Nicotinate-nucleotide--dimethylbenzimidazole phosphoribosyltransferase (B8CJ37; by sequence model)
- Shewanella putrefaciens (strain CN-32 / ATCC BAA-453): cobT, Nicotinate-nucleotide--dimethylbenzimidazole phosphoribosyltransferase (A4Y9P3; by sequence model)
- Shewanella sediminis (strain HAW-EB3): cobT, Nicotinate-nucleotide--dimethylbenzimidazole phosphoribosyltransferase (A8FZR5; by sequence model)
- Shewanella sp. (strain ANA-3): cobT, Nicotinate-nucleotide--dimethylbenzimidazole phosphoribosyltransferase (A0L0D3; by sequence model)
- Shewanella sp. (strain MR-4): cobT, Nicotinate-nucleotide--dimethylbenzimidazole phosphoribosyltransferase (Q0HLZ5; by sequence model)
- Shewanella sp. (strain MR-7): cobT, Nicotinate-nucleotide--dimethylbenzimidazole phosphoribosyltransferase (Q0HRU1; by sequence model)
- Shewanella sp. (strain W3-18-1): cobT, Nicotinate-nucleotide--dimethylbenzimidazole phosphoribosyltransferase (A1RGP1; by sequence model)
- Shigella boydii serotype 18 (strain CDC 3083-94 / BS512): cobT, Nicotinate-nucleotide--dimethylbenzimidazole phosphoribosyltransferase (B2TWR0; by sequence model)
- Shigella dysenteriae serotype 1 (strain Sd197): cobT, Nicotinate-nucleotide--dimethylbenzimidazole phosphoribosyltransferase (Q32ED0; by sequence model)
- Shigella flexneri: cobT, Nicotinate-nucleotide--dimethylbenzimidazole phosphoribosyltransferase (Q83R14; by sequence model)
- Shigella flexneri serotype 5b (strain 8401): cobT, Nicotinate-nucleotide--dimethylbenzimidazole phosphoribosyltransferase (Q0T3C4; by sequence model)
- Shigella sonnei (strain Ss046): cobT, Nicotinate-nucleotide--dimethylbenzimidazole phosphoribosyltransferase (Q3Z0K4; by sequence model)
- Sinorhizobium fredii (strain NBRC 101917 / NGR234): cobT, Nicotinate-nucleotide--dimethylbenzimidazole phosphoribosyltransferase (C3MDH9; by sequence model)
- Sinorhizobium medicae (strain WSM419) (Ensifer medicae): cobT, Nicotinate-nucleotide--dimethylbenzimidazole phosphoribosyltransferase (A6U9W4; by sequence model)
- Sinorhizobium sp: cobU, Nicotinate-nucleotide--dimethylbenzimidazole phosphoribosyltransferase (P29935)
- Solidesulfovibrio magneticus (strain ATCC 700980 / DSM 13731 / RS-1) (Desulfovibrio magneticus): cobT, Nicotinate-nucleotide--dimethylbenzimidazole phosphoribosyltransferase (C4XMZ1; by sequence model)
- Streptomyces avermitilis (strain ATCC 31267 / DSM 46492 / JCM 5070 / NBRC 14893 / NCIMB 12804 / NRRL 8165 / MA-4680): cobT, Nicotinate-nucleotide--dimethylbenzimidazole phosphoribosyltransferase (Q82AM7; by sequence model)
- Streptomyces coelicolor (strain ATCC BAA-471 / A3(2) / M145): cobT, Nicotinate-nucleotide--dimethylbenzimidazole phosphoribosyltransferase (Q9S2R1)
- Syntrophobacter fumaroxidans (strain DSM 10017 / MPOB): cobT, Nicotinate-nucleotide--dimethylbenzimidazole phosphoribosyltransferase (A0LF21; by sequence model)
- Syntrophotalea carbinolica (strain DSM 2380 / NBRC 103641 / GraBd1) (Pelobacter carbinolicus): cobT, Nicotinate-nucleotide--dimethylbenzimidazole phosphoribosyltransferase (Q3A798; by sequence model)
- Thermus thermophilus (strain ATCC 27634 / DSM 579 / HB8): cobT, Nicotinate-nucleotide--dimethylbenzimidazole phosphoribosyltransferase (Q7SIC7; by sequence model)
- Variovorax paradoxus (strain S110): cobT, Nicotinate-nucleotide--dimethylbenzimidazole phosphoribosyltransferase (C5CKN8; by sequence model)
- Vibrio atlanticus (strain LGP32) (Vibrio splendidus (strain Mel32)): cobT, Nicotinate-nucleotide--dimethylbenzimidazole phosphoribosyltransferase (B7VPD7; by sequence model)
- Vibrio campbellii (strain ATCC BAA-1116): cobT, Nicotinate-nucleotide--dimethylbenzimidazole phosphoribosyltransferase (A7MVW6; by sequence model)
- Vibrio cholerae serotype O1 (strain ATCC 39315 / El Tor Inaba N16961): cobT, Nicotinate-nucleotide--dimethylbenzimidazole phosphoribosyltransferase (Q9KSL9; by sequence model)
- Vibrio parahaemolyticus serotype O3:K6 (strain RIMD 2210633): cobT, Nicotinate-nucleotide--dimethylbenzimidazole phosphoribosyltransferase (Q87Q46; by sequence model)
- Vibrio vulnificus (strain CMCP6): cobT, Nicotinate-nucleotide--dimethylbenzimidazole phosphoribosyltransferase (Q8D921; by sequence model)
- Vibrio vulnificus (strain YJ016): cobT, Nicotinate-nucleotide--dimethylbenzimidazole phosphoribosyltransferase (Q7MLF3; by sequence model)
- Xanthomonas campestris pv. campestris (strain 8004): cobT, Nicotinate-nucleotide--dimethylbenzimidazole phosphoribosyltransferase (Q4UXQ4; by sequence model)
- Xanthomonas campestris pv. campestris (strain ATCC 33913 / DSM 3586 / NCPPB 528 / LMG 568 / P 25): cobT, Nicotinate-nucleotide--dimethylbenzimidazole phosphoribosyltransferase (Q8P6B1; by sequence model)
- Xanthomonas campestris pv. campestris (strain B100): cobT, Nicotinate-nucleotide--dimethylbenzimidazole phosphoribosyltransferase (B0RPU9; by sequence model)
- Xanthomonas citri pv. citri (strain 306): cobT, Nicotinate-nucleotide--dimethylbenzimidazole phosphoribosyltransferase (Q8PHR3; by sequence model)
- Xanthomonas euvesicatoria pv. vesicatoria (strain 85-10) (Xanthomonas campestris pv. vesicatoria): cobT, Nicotinate-nucleotide--dimethylbenzimidazole phosphoribosyltransferase (Q3BQB7; by sequence model)
- Xanthomonas oryzae pv. oryzae (strain MAFF 311018): cobT, Nicotinate-nucleotide--dimethylbenzimidazole phosphoribosyltransferase (Q2P631; by sequence model)
- Xanthomonas oryzae pv. oryzae (strain PXO99A): cobT, Nicotinate-nucleotide--dimethylbenzimidazole phosphoribosyltransferase (B2SJ67; by sequence model)
- Yersinia enterocolitica serotype O:8 / biotype 1B (strain NCTC 13174 / 8081): cobT, Nicotinate-nucleotide--dimethylbenzimidazole phosphoribosyltransferase (A1JTP8; by sequence model)

Literature: PMID:12101181, PMID:11441022
